L-homophenylalanine biosynthesis

Organisms with evidence: Saccharomyces cerevisiae, Arabidopsis thaliana, Nostoc punctiforme PCC 73102
Source: MetaCyc
The source copy stores no step order; order and directions below are inferred from shared metabolites.

Identifier: PWY-7275
Pathway class: Other Amino Acid Biosynthesis
Expected taxonomic range: Bacteria

Reactions in order:
1. L-phenylalanine + pyruvate <=> 3-phenyl-2-oxopropanoate + L-alanine (EC 2.6.1.58; 2.6.1.58-RXN)
   enzyme: L-phenylalanine:pyruvate aminotransferase [Saccharomyces cerevisiae], encoded by ARO9 (YHR137W)
   enzyme: phenylalanine transaminase, gene not recorded (protein histidine-pyruvate aminotransferase subunit)
   enzyme: L-phenylalanine:pyruvate aminotransferase [Arabidopsis thaliana], encoded by TAA1 (At1g70560); located in cytoplasm
2. 3-phenyl-2-oxopropanoate + acetyl-CoA + H2O => 2-benzyl-2-hydroxybutanedioate + coenzyme A + H+ (EC 2.3.3.-; RXN-14462)
   enzyme: 2-benzylmalate synthase [Nostoc punctiforme], encoded by hphA (B2J8P8)
3. 2-benzyl-2-hydroxybutanedioate => 2-benzyl-3-hydroxybutanedioate (EC 4.2.1.-; RXN-14463)
   enzyme: benzylmalate isomerase [Nostoc punctiforme], encoded by hphCD (B2J8P2)
4. 2-benzyl-3-hydroxybutanedioate + NAD+ => 2-benzyl-3-oxobutanedioate + NADH + H+ (RXN-14464)
   enzyme: 2-benzyl-3-hydroxybutanedioate dehydrogenase [Nostoc punctiforme], encoded by hphB (B2J8P1)
5. 2-benzyl-3-oxobutanedioate + H+ => 2-oxo-4-phenylbutanoate + CO2 (RXN-14465; spontaneous)
   enzyme: enzyme [Nostoc punctiforme], encoded by hphB (B2J8P1)
6. L-homophenylalanine + pyruvate <=> 2-oxo-4-phenylbutanoate + L-alanine (EC 2.6.1.58; RXN-14467)
   no enzyme is linked to this step in the database

Genes (5): ARO9, TAA1, hphA, hphCD, hphB
